Organism: Homo sapiens
Source: CSPA celltype, cell type

Members (247):
- ABCA1, ABCA8, ABCC1, ABCC5, ACE, ADAM10, ADAM15, ADAM17, ADAM22, ADAMTSL4, ADCY9, ADGRE2, ADGRE5, ADGRG6, AGRN, ALCAM, ANO6, ANPEP, ANTXR1, APLP2, ATP1B1, ATP1B3, ATP6AP1, ATRN, AXL, BIRC6, BMPR2, BSG, BST1, BST2, C1orf159, CACNA2D1, CADM1, CADM4, CD109, CD274, CD276, CD302, CD40, CD44, CD46, CD47, CD55, CD58, CD59, CD63, CD70, CD82, CDCP1, CDH10
- CDH13, CDH2, CDSN, CEMIP2, CLDND1, CLMP, CLU, CNNM4, CPM, CPZ, CRB2, CSF1, CSF2RA, CSPG4, DAG1, DCBLD1, DCBLD2, DDR2, DSG2, EFNB1, EGFR, ELFN2, EMB, EPHA2, EPHA4, EPHB2, F3, FAM171A1, FAM174B, FAM234A, FAP, FAS, FAT1, FAT4, FBN1, FGFR1, FGFRL1, FN1, GAA, GFRA1, GGT5, GPC1, GPR39, HEG1, HLA-B, HLA-F, HP, HPX, ICAM1, ICAM5
- IFNAR2, IFNGR1, IGSF8, IL17RA, IL1RL2, IL6ST, INSR, ITFG1, ITGA1, ITGA2, ITGA3, ITGA5, ITGAV, ITGB1, ITGB2, ITGB8, KIRREL1, L1CAM, LAMA1, LAMA4, LAMA5, LAMB1, LAMC1, LAMP2, LGALS3BP, LNPEP, LRP1, LRRC8A, LRRN1, LRRN4CL, LTBR, LY75, M6PR, MELTF, MICA, MILR1, MME, MPZL1, MRC2, MSLN, MST1R, MXRA8, NCR3LG1, NECTIN1, NECTIN3, NEO1, NFASC, NOTCH1, NPTN, NRP1
- NT5E, NTNG1, OSMR, PACC1, PCDH7, PDCD1LG2, PIEZO1, PIGS, PLAU, PLAUR, PLD3, PLOD3, PLPP2, PLTP, PLXNA1, PLXNB1, PLXNB2, PODXL, PON1, PRNP, PROCR, PRSS23, PTGFRN, PTK7, PTPRF, PTPRG, PTPRJ, PTPRM, PTPRS, RELL1, ROBO1, ROR1, ROR2, RTN4R, S1PR2, S1PR3, SCARB1, SEMA4C, SEZ6L2, SIRPA, SLC11A2, SLC19A1, SLC19A2, SLC1A4, SLC1A5, SLC22A4, SLC26A2, SLC29A1, SLC38A1, SLC39A10
- SLC39A14, SLC39A6, SLC39A8, SLC3A2, SLC43A3, SLC44A2, SLC46A1, SLC4A7, SLC6A9, SLC7A1, SLC9A1, SLC9A7, SLCO3A1, SLIT2, SLIT3, SLITRK4, SUSD1, SUSD2, TBXA2R, TENM2, TENM3, TENM4, TFPI, THBS1, THBS2, THY1, TLR2, TM2D1, TMEM63B, TMEM9, TNC, TNFRSF8, TPBG, TSPAN15, TSPAN3, TSPAN6, TSPAN8, TTYH3, TYRO3, UNC5B, VASN, VCAM1, VSIR, VSTM4, VTN, WNT5A, ZNF844

Category: SDM5